CS (Homo sapiens): relations recorded in HumanCyc
The pairs below are inferred automatically from reactions and complexes. Any citations are for those, not for the pair itself.

CS catalyses a step that follows the step catalysed by GOT2 [PMID 106132, 6930651, 7460273, 9933076, 16006620]; PC [PMID 106132, 4826475, 6548474, 6824331, 9585002, 9597748 and 13 more].